Organism: Pseudomonas aeruginosa PAO1
Location: Cytoplasmic
General function: phosphorelay signal transduction system

## Gene Ontology
Process: phosphorelay signal transduction system

Protein: probable two-component response regulator (PA5364)